Pathway figure: Clinical application of drug-drug interaction in pharmacodynamics
Paper: Machine learning models for drug-drug interaction prediction from computational discovery to clinical application. Yuqing Lu, et al. NPJ Digit Med. 2026;9(NA). PMC12957528, F8

Caption: A The interaction diagram of aspirin and P2Y12 inhibitors such as clopidogrel, prasugrel or ticagrelor in the pathway synergistic. B The interaction diagram of naloxone and opioid drugs (such as morphine) in the competitive antagonism. C The interaction diagram of β-Blockers and calcium channel blockers in dual-effect interaction. D The interaction diagram of diuretic and ACE inhibitor in complementary interaction. (Created with bioicons.com, https://smart.servier.com/ is licensed under CC-BY 3.0 Unported https://creativecommons.org/licenses/by/3.0/)
